Folic Acid (part 30 of 43)
Mus musculus, Comparative Toxicogenomics Database, MeSH D005492

- [Methionine deficiency co-treated with Choline deficiency co-treated with Folic Acid deficiency] results in increased expression of PRSS23 mRNA (PMID 20938992)
- [Methionine deficiency co-treated with Choline deficiency co-treated with Folic Acid deficiency] results in decreased expression of PRSS29 mRNA (PMID 20938992)
- [1,2-Dimethylhydrazine co-treated with Folic Acid] results in decreased expression of PRSS32 mRNA (PMID 22206623)
- [1,2-Dimethylhydrazine co-treated with Folic Acid] results in decreased expression of PRSS36 mRNA (PMID 22206623)
- [Methionine deficiency co-treated with Choline deficiency co-treated with Folic Acid deficiency] results in decreased methylation of and results in increased expression of PRSS36 (PMID 20938992)
- [Methionine deficiency co-treated with Choline deficiency co-treated with Folic Acid deficiency] results in decreased methylation of PRSS36 gene (PMID 20938992)
- Folic Acid inhibits the reaction [1,2-Dimethylhydrazine results in decreased expression of PRSS53 mRNA] (PMID 22206623)
- [Methionine co-treated with Choline co-treated with Folic Acid co-treated with Betaine co-treated with Vitamin B 12 co-treated with Zinc co-treated with Phenobarbital] results in increased expression of PRSS8 mRNA (PMID 33549593)
- [Methionine deficiency co-treated with Choline deficiency co-treated with Folic Acid deficiency] results in increased expression of PRSS8 mRNA (PMID 20938992)
- [Methionine deficiency co-treated with Choline deficiency co-treated with Folic Acid deficiency] results in increased expression of PRTG mRNA (PMID 20938992)
- [Methionine deficiency co-treated with Choline deficiency co-treated with Folic Acid deficiency] results in decreased methylation of PRTN3 gene (PMID 20938992)
- [1,2-Dimethylhydrazine co-treated with Folic Acid] results in decreased expression of PRXL2A mRNA (PMID 22206623)
- [1,2-Dimethylhydrazine co-treated with Folic Acid] results in decreased expression of PRXL2C mRNA (PMID 22206623)
- Folic Acid inhibits the reaction [1,2-Dimethylhydrazine results in increased expression of PSAP mRNA] (PMID 22206623)
- Folic Acid inhibits the reaction [1,2-Dimethylhydrazine results in increased expression of PSAT1 mRNA] (PMID 22206623)
- [Methionine deficiency co-treated with Choline deficiency co-treated with Folic Acid deficiency] results in increased expression of PSAT1 mRNA (PMID 20938992)
- [1,2-Dimethylhydrazine co-treated with Folic Acid] results in decreased expression of PSD mRNA (PMID 22206623)
- [Methionine deficiency co-treated with Choline deficiency co-treated with Folic Acid deficiency] results in increased expression of PSD4 mRNA (PMID 20938992)
- [1,2-Dimethylhydrazine co-treated with Folic Acid] results in decreased expression of PSEN1 mRNA (PMID 22206623)
- Folic Acid inhibits the reaction [1,2-Dimethylhydrazine results in decreased expression of PSENEN mRNA] (PMID 22206623)
- [1,2-Dimethylhydrazine co-treated with Folic Acid] results in decreased expression of PSIP1 mRNA (PMID 22206623)
- [1,2-Dimethylhydrazine co-treated with Folic Acid] results in decreased expression of PSMA1 mRNA (PMID 22206623)
- [1,2-Dimethylhydrazine co-treated with Folic Acid] results in decreased expression of PSMA2 mRNA (PMID 22206623)
- Folic Acid inhibits the reaction [1,2-Dimethylhydrazine results in decreased expression of PSMA3 mRNA] (PMID 22206623)
- [1,2-Dimethylhydrazine co-treated with Folic Acid] results in decreased expression of PSMA4 mRNA (PMID 22206623)
- [1,2-Dimethylhydrazine co-treated with Folic Acid] results in decreased expression of PSMA5 mRNA (PMID 22206623)
- [1,2-Dimethylhydrazine co-treated with Folic Acid] results in decreased expression of PSMA6 mRNA (PMID 22206623)
- [1,2-Dimethylhydrazine co-treated with Folic Acid] results in decreased expression of PSMA7 mRNA (PMID 22206623)
- [1,2-Dimethylhydrazine co-treated with Folic Acid] results in decreased expression of PSMB1 mRNA (PMID 22206623)
- [1,2-Dimethylhydrazine co-treated with Folic Acid] results in decreased expression of PSMB10 mRNA (PMID 22206623)
- [1,2-Dimethylhydrazine co-treated with Folic Acid] results in decreased expression of PSMB2 mRNA (PMID 22206623)
- [1,2-Dimethylhydrazine co-treated with Folic Acid] results in decreased expression of PSMB4 mRNA (PMID 22206623)
- [1,2-Dimethylhydrazine co-treated with Folic Acid] results in decreased expression of PSMB7 mRNA (PMID 22206623)
- [Methionine deficiency co-treated with Choline deficiency co-treated with Folic Acid deficiency] results in decreased methylation of PSMB7 gene (PMID 20938992)
- [1,2-Dimethylhydrazine co-treated with Folic Acid] results in decreased expression of PSMB8 mRNA (PMID 22206623)
- Folic Acid inhibits the reaction [1,2-Dimethylhydrazine results in increased expression of PSMC1 mRNA] (PMID 22206623)
- [1,2-Dimethylhydrazine co-treated with Folic Acid] results in increased expression of PSMC3 mRNA (PMID 22206623)
- [Methionine deficiency co-treated with Choline deficiency co-treated with Folic Acid deficiency] results in increased expression of PSMC3IP mRNA (PMID 20938992)
- Folic Acid inhibits the reaction [1,2-Dimethylhydrazine results in increased expression of PSMC4 mRNA] (PMID 22206623)
- [Methionine deficiency co-treated with Choline deficiency co-treated with Folic Acid deficiency] results in decreased methylation of PSMC4 gene (PMID 20938992)
- [1,2-Dimethylhydrazine co-treated with Folic Acid] results in decreased expression of PSMC6 mRNA (PMID 22206623)
- Folic Acid inhibits the reaction [1,2-Dimethylhydrazine results in increased expression of PSMD10 mRNA] (PMID 22206623)
- [1,2-Dimethylhydrazine co-treated with Folic Acid] results in decreased expression of PSMD11 mRNA (PMID 22206623)
- Folic Acid inhibits the reaction [1,2-Dimethylhydrazine results in increased expression of PSMD12 mRNA] (PMID 22206623)
- [1,2-Dimethylhydrazine co-treated with Folic Acid] results in increased expression of PSMD13 mRNA (PMID 22206623)
- [1,2-Dimethylhydrazine co-treated with Folic Acid] results in decreased expression of PSMD14 mRNA (PMID 22206623)
- [1,2-Dimethylhydrazine co-treated with Folic Acid] results in decreased expression of PSMD3 mRNA (PMID 22206623)
- [Methionine deficiency co-treated with Choline deficiency co-treated with Folic Acid deficiency] results in increased methylation of PSMD3 gene (PMID 20938992)
- [1,2-Dimethylhydrazine co-treated with Folic Acid] results in increased expression of PSMD4 mRNA (PMID 22206623)
- [1,2-Dimethylhydrazine co-treated with Folic Acid] results in decreased expression of PSMD5 mRNA (PMID 22206623)
- [1,2-Dimethylhydrazine co-treated with Folic Acid] results in decreased expression of PSMD6 mRNA (PMID 22206623)
- Folic Acid inhibits the reaction [1,2-Dimethylhydrazine results in increased expression of PSMD7 mRNA] (PMID 22206623)
- [1,2-Dimethylhydrazine co-treated with Folic Acid] results in decreased expression of PSMD8 mRNA (PMID 22206623)
- [1,2-Dimethylhydrazine co-treated with Folic Acid] results in decreased expression of PSME1 mRNA (PMID 22206623)
- [1,2-Dimethylhydrazine co-treated with Folic Acid] results in decreased expression of PSME2 mRNA (PMID 22206623)
- [1,2-Dimethylhydrazine co-treated with Folic Acid] results in decreased expression of PSME3 mRNA (PMID 22206623)
- [1,2-Dimethylhydrazine co-treated with Folic Acid] results in decreased expression of PSMG1 mRNA (PMID 22206623)
- [1,2-Dimethylhydrazine co-treated with Folic Acid] results in decreased expression of PSMG2 mRNA (PMID 22206623)
- [1,2-Dimethylhydrazine co-treated with Folic Acid] results in decreased expression of PSMG3 mRNA (PMID 22206623)
- [Methionine deficiency co-treated with Choline deficiency co-treated with Folic Acid deficiency] results in increased methylation of PSMG3 gene (PMID 20938992)
- [1,2-Dimethylhydrazine co-treated with Folic Acid] results in decreased expression of PSMG4 mRNA (PMID 22206623)
- [1,2-Dimethylhydrazine co-treated with Folic Acid] results in decreased expression of PSPH mRNA (PMID 22206623)
- [Choline deficiency co-treated with Folic Acid deficiency co-treated with Methionine deficiency] results in increased expression of PSRC1 mRNA (PMID 29127188)
- [Methionine deficiency co-treated with Choline deficiency co-treated with Folic Acid deficiency] results in increased expression of PSRC1 mRNA (PMID 20938992)
- [1,2-Dimethylhydrazine co-treated with Folic Acid] results in decreased expression of PSTK mRNA (PMID 22206623)
- [Methionine deficiency co-treated with Choline deficiency co-treated with Folic Acid deficiency] results in increased expression of PSTPIP1 mRNA (PMID 20938992)
- [Methionine deficiency co-treated with Choline deficiency co-treated with Folic Acid deficiency] results in decreased expression of PSTPIP2 mRNA (PMID 20938992)
- [Methionine deficiency co-treated with Choline deficiency co-treated with Folic Acid deficiency] results in increased expression of PTAFR mRNA (PMID 20938992)
- [Methionine deficiency co-treated with Choline deficiency co-treated with Folic Acid deficiency] results in increased expression of PTAR1 mRNA (PMID 20938992)
- [Methionine deficiency co-treated with Choline deficiency co-treated with Folic Acid deficiency] results in decreased methylation of PTBP1 gene (PMID 20938992)
- [1,2-Dimethylhydrazine co-treated with Folic Acid] results in decreased expression of PTBP3 mRNA (PMID 22206623)
- [Methionine deficiency co-treated with Choline deficiency co-treated with Folic Acid deficiency] results in increased expression of PTBP3 mRNA (PMID 20938992)
- Folic Acid inhibits the reaction [1,2-Dimethylhydrazine results in increased expression of PTCD2 mRNA] (PMID 22206623)
- [Methionine deficiency co-treated with Choline deficiency co-treated with Folic Acid deficiency] results in increased methylation of PTCH1 gene (PMID 20938992)
- [Methionine deficiency co-treated with Choline deficiency co-treated with Folic Acid deficiency] results in increased methylation of PTCH2 gene (PMID 20938992)
- [1,2-Dimethylhydrazine co-treated with Folic Acid] results in decreased expression of PTEN mRNA (PMID 22206623)
- [Methionine deficiency co-treated with Choline deficiency co-treated with Folic Acid deficiency] results in decreased methylation of PTEN gene (PMID 20938992)
- [Methionine deficiency co-treated with Choline deficiency co-treated with Folic Acid deficiency] results in decreased methylation of PTF1A gene (PMID 20938992)
- [Methionine deficiency co-treated with Choline deficiency co-treated with Folic Acid deficiency] results in increased methylation of PTGER3 gene (PMID 20938992)
- [Methionine deficiency co-treated with Choline deficiency co-treated with Folic Acid deficiency] results in increased expression of PTGER4 mRNA (PMID 20938992)
- [1,2-Dimethylhydrazine co-treated with Folic Acid] results in increased expression of PTGES mRNA (PMID 22206623)
- [1,2-Dimethylhydrazine co-treated with Folic Acid] results in decreased expression of PTGES2 mRNA (PMID 22206623)
- [1,2-Dimethylhydrazine co-treated with Folic Acid] results in decreased expression of PTGES3 mRNA (PMID 22206623)
- [1,2-Dimethylhydrazine co-treated with Folic Acid] results in increased expression of PTGFRN mRNA (PMID 22206623)
- [Methionine deficiency co-treated with Choline deficiency co-treated with Folic Acid deficiency] results in increased expression of PTGFRN mRNA (PMID 20938992)
- [Methionine deficiency co-treated with Choline deficiency co-treated with Folic Acid deficiency] results in increased expression of PTGIR mRNA (PMID 20938992)
- [1,2-Dimethylhydrazine co-treated with Folic Acid] results in decreased expression of PTGR1 mRNA (PMID 22206623)
- [Methionine deficiency co-treated with Choline deficiency co-treated with Folic Acid deficiency] results in increased expression of PTGR1 mRNA (PMID 20938992)
- [Methionine deficiency co-treated with Choline deficiency co-treated with Folic Acid deficiency] results in decreased methylation of PTGR2 gene (PMID 20938992)
- [1,2-Dimethylhydrazine co-treated with Folic Acid] results in decreased expression of PTGR3 mRNA (PMID 22206623)
- Folic Acid inhibits the reaction [sodium arsenite results in increased expression of PTGS2 protein] (PMID 39720976)
- [Methionine deficiency co-treated with Choline deficiency co-treated with Folic Acid deficiency] results in decreased expression of PTH2 mRNA (PMID 20938992)
- Folic Acid inhibits the reaction [1,2-Dimethylhydrazine results in decreased expression of PTHLH mRNA] (PMID 22206623)
- Folic Acid inhibits the reaction [1,2-Dimethylhydrazine results in increased expression of PTK2 mRNA] (PMID 22206623)
- [1,2-Dimethylhydrazine co-treated with Folic Acid] results in increased expression of PTK2B mRNA (PMID 22206623)
- [Methionine deficiency co-treated with Choline deficiency co-treated with Folic Acid deficiency] results in decreased expression of PTK2B mRNA (PMID 20938992)
- Folic Acid inhibits the reaction [1,2-Dimethylhydrazine results in increased expression of PTK7 mRNA] (PMID 22206623)
- Folic Acid inhibits the reaction [1,2-Dimethylhydrazine results in increased expression of PTMA mRNA] (PMID 22206623)
- [Methionine deficiency co-treated with Choline deficiency co-treated with Folic Acid deficiency] results in decreased methylation of PTMA gene (PMID 20938992)
- [1,2-Dimethylhydrazine co-treated with Folic Acid] results in increased expression of PTMS mRNA (PMID 22206623)
- Folic Acid inhibits the reaction [1,2-Dimethylhydrazine results in increased expression of PTOV1 mRNA] (PMID 22206623)
- [1,2-Dimethylhydrazine co-treated with Folic Acid] results in decreased expression of PTP4A1 mRNA (PMID 22206623)
- [1,2-Dimethylhydrazine co-treated with Folic Acid] results in decreased expression of PTP4A2 mRNA (PMID 22206623)
- [1,2-Dimethylhydrazine co-treated with Folic Acid] results in increased expression of PTP4A3 mRNA (PMID 22206623)
- [Methionine deficiency co-treated with Choline deficiency co-treated with Folic Acid deficiency] results in increased expression of PTP4A3 mRNA (PMID 20938992)
- [1,2-Dimethylhydrazine co-treated with Folic Acid] results in increased expression of PTPA mRNA (PMID 22206623)
- [1,2-Dimethylhydrazine co-treated with Folic Acid] results in increased expression of PTPN11 mRNA (PMID 22206623)
- [1,2-Dimethylhydrazine co-treated with Folic Acid] results in decreased expression of PTPN12 mRNA (PMID 22206623)
- Folic Acid inhibits the reaction [1,2-Dimethylhydrazine results in decreased expression of PTPN13 mRNA] (PMID 22206623)
- [Methionine deficiency co-treated with Choline deficiency co-treated with Folic Acid deficiency] results in increased expression of PTPN13 mRNA (PMID 20938992)
- [Methionine deficiency co-treated with Choline deficiency co-treated with Folic Acid deficiency] results in decreased methylation of and results in increased expression of PTPN14 (PMID 20938992)
- [Methionine deficiency co-treated with Choline deficiency co-treated with Folic Acid deficiency] results in decreased methylation of PTPN14 gene (PMID 20938992)
- [Methionine deficiency co-treated with Choline deficiency co-treated with Folic Acid deficiency] results in increased expression of PTPN14 mRNA (PMID 20938992)
- [Methionine deficiency co-treated with Choline deficiency co-treated with Folic Acid deficiency] results in increased expression of PTPN18 mRNA (PMID 20938992)
- [Methionine deficiency co-treated with Choline deficiency co-treated with Folic Acid deficiency] results in decreased methylation of PTPN23 gene (PMID 20938992)
- [Methionine deficiency co-treated with Choline deficiency co-treated with Folic Acid deficiency] results in decreased expression of PTPN3 mRNA (PMID 20938992)
- [Methionine deficiency co-treated with Choline deficiency co-treated with Folic Acid deficiency] results in increased expression of PTPN7 mRNA (PMID 20938992)
- [1,2-Dimethylhydrazine co-treated with Folic Acid] results in decreased expression of PTPN9 mRNA (PMID 22206623)
- [1,2-Dimethylhydrazine co-treated with Folic Acid] results in decreased expression of PTPRA mRNA (PMID 22206623)
- [Methionine deficiency co-treated with Choline deficiency co-treated with Folic Acid deficiency] results in decreased expression of PTPRD mRNA (PMID 20938992)
- [Methionine deficiency co-treated with Choline deficiency co-treated with Folic Acid deficiency] results in decreased methylation of and results in increased expression of PTPRE (PMID 20938992)
- [Methionine deficiency co-treated with Choline deficiency co-treated with Folic Acid deficiency] results in decreased methylation of PTPRE gene (PMID 20938992)
- [Methionine deficiency co-treated with Choline deficiency co-treated with Folic Acid deficiency] results in increased expression of PTPRE mRNA (PMID 20938992)
- [Methionine deficiency co-treated with Choline deficiency co-treated with Folic Acid deficiency] results in decreased expression of PTPRF mRNA (PMID 20938992)
- [Methionine deficiency co-treated with Choline deficiency co-treated with Folic Acid deficiency] results in decreased methylation of PTPRF gene (PMID 20938992)
- [1,2-Dimethylhydrazine co-treated with Folic Acid] results in decreased expression of PTPRJ mRNA (PMID 22206623)
- [Methionine deficiency co-treated with Choline deficiency co-treated with Folic Acid deficiency] results in decreased expression of PTPRK mRNA (PMID 20938992)
- [Methionine deficiency co-treated with Choline deficiency co-treated with Folic Acid deficiency] results in increased methylation of PTPRM gene (PMID 20938992)
- [Methionine deficiency co-treated with Choline deficiency co-treated with Folic Acid deficiency] results in decreased expression of PTPRN mRNA (PMID 20938992)
- [Methionine deficiency co-treated with Choline deficiency co-treated with Folic Acid deficiency] results in increased methylation of PTPRN gene (PMID 20938992)
- [Methionine deficiency co-treated with Choline deficiency co-treated with Folic Acid deficiency] results in increased expression of PTPRO mRNA (PMID 20938992)
- [1,2-Dimethylhydrazine co-treated with Folic Acid] results in increased expression of PTPRS mRNA (PMID 22206623)
- [Methionine deficiency co-treated with Choline deficiency co-treated with Folic Acid deficiency] results in decreased methylation of and results in increased expression of PTPRS (PMID 20938992)
- [Methionine deficiency co-treated with Choline deficiency co-treated with Folic Acid deficiency] results in increased expression of PTPRS mRNA (PMID 20938992)
- [Methionine deficiency co-treated with Choline deficiency co-treated with Folic Acid deficiency] results in increased methylation of PTPRS gene (PMID 20938992)
- [Methionine deficiency co-treated with Choline deficiency co-treated with Folic Acid deficiency] results in increased methylation of PTPRU gene (PMID 20938992)
- [1,2-Dimethylhydrazine co-treated with Folic Acid] results in decreased expression of PTRH1 mRNA (PMID 22206623)
- [Methionine deficiency co-treated with Choline deficiency co-treated with Folic Acid deficiency] results in increased expression of PTRH1 mRNA (PMID 20938992)
- [1,2-Dimethylhydrazine co-treated with Folic Acid] results in decreased expression of PTRH2 mRNA (PMID 22206623)
- [1,2-Dimethylhydrazine co-treated with Folic Acid] results in decreased expression of PTTG1IP mRNA (PMID 22206623)
- Folic Acid inhibits the reaction [1,2-Dimethylhydrazine results in increased expression of PUF60 mRNA] (PMID 22206623)
- [1,2-Dimethylhydrazine co-treated with Folic Acid] results in decreased expression of PUM2 mRNA (PMID 22206623)
- Folic Acid inhibits the reaction [1,2-Dimethylhydrazine results in increased expression of PURB mRNA] (PMID 22206623)
- [1,2-Dimethylhydrazine co-treated with Folic Acid] results in decreased expression of PURG mRNA (PMID 22206623)
- [Methionine deficiency co-treated with Choline deficiency co-treated with Folic Acid deficiency] results in decreased expression of PURG mRNA (PMID 20938992)
- [Methionine deficiency co-treated with Choline deficiency co-treated with Folic Acid deficiency] results in increased methylation of PUS10 gene (PMID 20938992)
- [1,2-Dimethylhydrazine co-treated with Folic Acid] results in increased expression of PUS3 mRNA (PMID 22206623)
- [Methionine deficiency co-treated with Choline deficiency co-treated with Folic Acid deficiency] results in increased methylation of PUS3 gene (PMID 20938992)
- [1,2-Dimethylhydrazine co-treated with Folic Acid] results in decreased expression of PWP1 mRNA (PMID 22206623)
- [Methionine deficiency co-treated with Choline deficiency co-treated with Folic Acid deficiency] results in decreased methylation of PXMP2 gene (PMID 20938992)
- [1,2-Dimethylhydrazine co-treated with Folic Acid] results in decreased expression of PXMP4 mRNA (PMID 22206623)
- [1,2-Dimethylhydrazine co-treated with Folic Acid] results in decreased expression of PYCARD mRNA (PMID 22206623)
- [Methionine deficiency co-treated with Choline deficiency co-treated with Folic Acid deficiency] results in increased expression of PYCARD mRNA (PMID 20938992)
- PYCARD protein affects the susceptibility to Folic Acid deficiency (PMID 22647887)
- [Methionine deficiency co-treated with Choline deficiency co-treated with Folic Acid deficiency] results in increased expression of PYCR1 mRNA (PMID 20938992)
- Folic Acid inhibits the reaction [1,2-Dimethylhydrazine results in increased expression of PYCR2 mRNA] (PMID 22206623)
- Folic Acid inhibits the reaction [1,2-Dimethylhydrazine results in increased expression of PYGB mRNA] (PMID 22206623)
- [Methionine deficiency co-treated with Choline deficiency co-treated with Folic Acid deficiency] results in increased expression of PYGB mRNA (PMID 20938992)
- [Methionine deficiency co-treated with Choline deficiency co-treated with Folic Acid deficiency] results in decreased methylation of PYGO1 gene (PMID 20938992)
- [1,2-Dimethylhydrazine co-treated with Folic Acid] results in decreased expression of PYURF mRNA (PMID 22206623)
- [1,2-Dimethylhydrazine co-treated with Folic Acid] results in decreased expression of PYY mRNA (PMID 22206623)
- [Methionine deficiency co-treated with Choline deficiency co-treated with Folic Acid deficiency] results in decreased expression of PZP mRNA (PMID 20938992)
- [1,2-Dimethylhydrazine co-treated with Folic Acid] results in decreased expression of QDPR mRNA (PMID 22206623)
- [1,2-Dimethylhydrazine co-treated with Folic Acid] results in increased expression of QKI mRNA (PMID 22206623)
- [1,2-Dimethylhydrazine co-treated with Folic Acid] results in decreased expression of QPCT mRNA (PMID 22206623)
- [Methionine deficiency co-treated with Choline deficiency co-treated with Folic Acid deficiency] results in decreased methylation of QPCT gene (PMID 20938992)
- [Methionine deficiency co-treated with Choline deficiency co-treated with Folic Acid deficiency] results in increased expression of QPCT mRNA (PMID 20938992)
- [1,2-Dimethylhydrazine co-treated with Folic Acid] results in decreased expression of QRICH1 mRNA (PMID 22206623)
- [1,2-Dimethylhydrazine co-treated with Folic Acid] results in decreased expression of QRSL1 mRNA (PMID 22206623)
- [Methionine deficiency co-treated with Choline deficiency co-treated with Folic Acid deficiency] results in decreased methylation of QSOX1 gene (PMID 20938992)
- Folic Acid inhibits the reaction [1,2-Dimethylhydrazine results in increased expression of R3HCC1 mRNA] (PMID 22206623)
- [1,2-Dimethylhydrazine co-treated with Folic Acid] results in increased expression of R3HDM1 mRNA (PMID 22206623)
- [1,2-Dimethylhydrazine co-treated with Folic Acid] results in decreased expression of R3HDM4 mRNA (PMID 22206623)
- [1,2-Dimethylhydrazine co-treated with Folic Acid] results in decreased expression of RAB10 mRNA (PMID 22206623)
- [1,2-Dimethylhydrazine co-treated with Folic Acid] results in decreased expression of RAB11A mRNA (PMID 22206623)
- [1,2-Dimethylhydrazine co-treated with Folic Acid] results in increased expression of RAB11B mRNA (PMID 22206623)
- [Methionine deficiency co-treated with Choline deficiency co-treated with Folic Acid deficiency] results in decreased expression of RAB11FIP3 mRNA (PMID 20938992)
- [1,2-Dimethylhydrazine co-treated with Folic Acid] results in increased expression of RAB11FIP5 mRNA (PMID 22206623)
- [Methionine deficiency co-treated with Choline deficiency co-treated with Folic Acid deficiency] results in increased expression of RAB11FIP5 mRNA (PMID 20938992)
- [1,2-Dimethylhydrazine co-treated with Folic Acid] results in increased expression of RAB12 mRNA (PMID 22206623)
- [Methionine deficiency co-treated with Choline deficiency co-treated with Folic Acid deficiency] results in increased methylation of RAB12 gene (PMID 20938992)
- [Methionine deficiency co-treated with Choline deficiency co-treated with Folic Acid deficiency] results in decreased methylation of RAB14 gene (PMID 20938992)
- [1,2-Dimethylhydrazine co-treated with Folic Acid] results in decreased expression of RAB15 mRNA (PMID 22206623)
- [Methionine deficiency co-treated with Choline deficiency co-treated with Folic Acid deficiency] results in increased expression of RAB15 mRNA (PMID 20938992)
- [1,2-Dimethylhydrazine co-treated with Folic Acid] results in decreased expression of RAB19 mRNA (PMID 22206623)
- [Methionine deficiency co-treated with Choline deficiency co-treated with Folic Acid deficiency] results in increased expression of RAB19 mRNA (PMID 20938992)
- [Methionine deficiency co-treated with Choline deficiency co-treated with Folic Acid deficiency] results in decreased methylation of RAB1A gene (PMID 20938992)
- [1,2-Dimethylhydrazine co-treated with Folic Acid] results in decreased expression of RAB1B mRNA (PMID 22206623)
- [1,2-Dimethylhydrazine co-treated with Folic Acid] results in decreased expression of RAB21 mRNA (PMID 22206623)
- [1,2-Dimethylhydrazine co-treated with Folic Acid] results in increased expression of RAB22A mRNA (PMID 22206623)
- [1,2-Dimethylhydrazine co-treated with Folic Acid] results in increased expression of RAB24 mRNA (PMID 22206623)
- [1,2-Dimethylhydrazine co-treated with Folic Acid] results in decreased expression of RAB25 mRNA (PMID 22206623)
- [Methionine deficiency co-treated with Choline deficiency co-treated with Folic Acid deficiency] results in increased expression of RAB25 mRNA (PMID 20938992)
- Folic Acid inhibits the reaction [1,2-Dimethylhydrazine results in decreased expression of RAB27B mRNA] (PMID 22206623)
- [Methionine deficiency co-treated with Choline deficiency co-treated with Folic Acid deficiency] results in increased expression of RAB27B mRNA (PMID 20938992)
- [Methionine deficiency co-treated with Choline deficiency co-treated with Folic Acid deficiency] results in decreased methylation of RAB28 gene (PMID 20938992)
- [1,2-Dimethylhydrazine co-treated with Folic Acid] results in decreased expression of RAB29 mRNA (PMID 22206623)
- [1,2-Dimethylhydrazine co-treated with Folic Acid] results in decreased expression of RAB2A mRNA (PMID 22206623)
- Folic Acid inhibits the reaction [1,2-Dimethylhydrazine results in decreased expression of RAB2B mRNA] (PMID 22206623)
- [1,2-Dimethylhydrazine co-treated with Folic Acid] results in increased expression of RAB31 mRNA (PMID 22206623)
- [Methionine deficiency co-treated with Choline deficiency co-treated with Folic Acid deficiency] results in increased expression of RAB31 mRNA (PMID 20938992)
- [1,2-Dimethylhydrazine co-treated with Folic Acid] results in decreased expression of RAB32 mRNA (PMID 22206623)
- [1,2-Dimethylhydrazine co-treated with Folic Acid] results in increased expression of RAB34 mRNA (PMID 22206623)
- [1,2-Dimethylhydrazine co-treated with Folic Acid] results in decreased expression of RAB35 mRNA (PMID 22206623)
- [Methionine deficiency co-treated with Choline deficiency co-treated with Folic Acid deficiency] results in increased methylation of RAB39 gene (PMID 20938992)
- Folic Acid inhibits the reaction [1,2-Dimethylhydrazine results in decreased expression of RAB3B mRNA] (PMID 22206623)
- [1,2-Dimethylhydrazine co-treated with Folic Acid] results in decreased expression of RAB3D mRNA (PMID 22206623)
- Folic Acid inhibits the reaction [1,2-Dimethylhydrazine results in decreased expression of RAB3GAP2 mRNA] (PMID 22206623)
- Folic Acid inhibits the reaction [1,2-Dimethylhydrazine results in decreased expression of RAB3IP mRNA] (PMID 22206623)
- [Methionine deficiency co-treated with Choline deficiency co-treated with Folic Acid deficiency] results in increased methylation of RAB43 gene (PMID 20938992)
- [1,2-Dimethylhydrazine co-treated with Folic Acid] results in decreased expression of RAB5A mRNA (PMID 22206623)
- [Methionine deficiency co-treated with Choline deficiency co-treated with Folic Acid deficiency] results in decreased expression of RAB5B mRNA (PMID 20938992)
- [1,2-Dimethylhydrazine co-treated with Folic Acid] results in decreased expression of RAB5IF mRNA (PMID 22206623)
- [1,2-Dimethylhydrazine co-treated with Folic Acid] results in increased expression of RAB6B mRNA (PMID 22206623)
- Folic Acid inhibits the reaction [1,2-Dimethylhydrazine results in increased expression of RAB8A mRNA] (PMID 22206623)
- [Methionine deficiency co-treated with Choline deficiency co-treated with Folic Acid deficiency] results in increased expression of RAB8B mRNA (PMID 20938992)
- [1,2-Dimethylhydrazine co-treated with Folic Acid] results in decreased expression of RAB9 mRNA (PMID 22206623)
- [1,2-Dimethylhydrazine co-treated with Folic Acid] results in decreased expression of RABAC1 mRNA (PMID 22206623)
- Folic Acid inhibits the reaction [1,2-Dimethylhydrazine results in decreased expression of RABGAP1L mRNA] (PMID 22206623)
- [Methionine deficiency co-treated with Choline deficiency co-treated with Folic Acid deficiency] results in decreased expression of RABGAP1L mRNA (PMID 20938992)
